A lipid-related gene of Arabidopsis thaliana (LIPID MAPS Proteome Database).

GO function: transferase activity (IEA)

The entry described above is AT1G01695, phosphatidylinositol N-acetyglucosaminlytransferase subunit P-like protein (Arabidopsis thaliana).